Protein: MUTYH (mutY DNA glycosylase)
Species: Homo sapiens
Database: PhosphoSitePlus regulatory sites
Protein type: DNA repair, damage; EC 3.2.2.-; Hydrolase; Mitochondrial; Tumor suppressor
UniProt: Q9UIF7

Modified sites with a known effect (1):
- S535 phosphorylation: NFFRSHIsTDAHSLN | function: protein stabilization; enzymatic activity, induced | PMID 20724227
